Candidate Homo sapiens genes, from OCR of the figure and alias matching: BRAF, NLK, CDK9, PKD2, CDC42, MAF, CHKA
Candidate Mus musculus genes, from OCR of the figure and alias matching: te, Braf, Nlk, T2, Cdk9, Pkd2, ras, Pak3, Pak2, Pak1, Cdc42, Cdk7, Cdk2, Maf, Paf, Chka

Caption: Probing Kinase Activation in Patient-Derived Samples(A) Reorganization of kinase activities upon acquired BRAF inhibitor resistance in melanoma: matched melanoma cell lines were established from patient-derived xenografts (PDXs) from the same patient before and after acquired resistance to the BRAF inhibitor PLX-4720, giving rise to a model system comprising treatment naive, treatment sensitive, and treatment resistant cell lines.(B) Pairwise comparison of kinase activation between the 3 conditions is depicted as volcano plot using an arbitrary significance cutoff (p < 0.05).(C) Molecular function of ERK4, which is part of a highly confined molecular system, together with ERK3 and MK5. Bar plots show the detected abundance of the T-loop phosphorylations for ERK3, ERK4, and MK5 (normalized to values observed in naive cells, error bars depicting standard deviation, ∗p ≤ 0.05; ∗∗p ≤ 0.01; ∗∗∗p ≤ 0.001).(D) Determining kinase activation states in a breast cancer needle biopsy: proteins were extracted from half a needle biopsy (<5 mg of tissue), followed by tryptic digest, phosphopeptide enrichment by Fe(III)-IMAC, and global kinase activation screening by nanoLC-SRM.(E) The detected kinases span a dynamic range of more than 3 orders of magnitude, as estimated by their intensity ratio to the heavy-isotope-labeled standard peptide (assuming roughly equimolar internal standard concentration).(F) Selected kinases detected in their activated state are shown in the context of their molecular signaling pathway according to the Kegg database (outlined in bold green).
Paper: High-Throughput Assessment of Kinome-wide Activation States. Thierry Schmidlin, et al. Cell Syst. 2019 Oct 23;9(4):366-374.e5. PMC6838672, F3
Pathway figure: High-Throughput Assessment of Kinome-wide Activation States.
